Text mining of the figure suggests these Homo sapiens genes: TRIM26, TBK1, IRF3

Caption: (A) Proposed signaling pathways regulated by HSV-2 infection and TRIM26 activation. IRF3 can be phosphorylated, and thereby activated by the TBK1- IKKε complex that is induced by signals from: 1) cell surface TLRs (TLR2 and TLR4); 2) viral dsDNA triggering endosomal TLRs (TLR3, TLR7 and TLR9) or viral DNA sensors (cGAS and IFI16); and 3) viral RNA receptors RLRs (RIG-I and MDA-5). The resulting phosphorylation of IRF3 leads to its dimerization and translocation to the nucleus where it participates in the transcription of IFN-β and ISGs. Viral infection also results in nuclear translocation of TRIM26 that negatively regulates IRF3 activity, resulting in a downregulation of antiviral response. TRIM26 impacts the expression of other interferons after infection through an unknown mechanism. (B) Overexpression of TRIM26 downregulates IRF3 expression and its downstream antiviral factors IFN-β and the ISGs MX1 and ISG15, thus leading to increase in viral replication. Knocking out of TRIM26 allows for increased IRF3 expression, thereby stimulating IFN-β and ISG production to inhibit HSV-2 replication. Abbreviations: TLR, toll-like receptor; RLRs, RIG-I-like receptors; IRF, interferon regulatory factor; cGAS, cyclic GMP-AMP synthase; IFI, interferon-inducible; MDA, melanoma differentiation-associated gene; RIG, retinoic acid inducible gene; IFN, interferon; ISG, interferon-stimulated gene.
Paper: TRIM26 Facilitates HSV-2 Infection by Downregulating Antiviral Responses through the IRF3 Pathway. Tushar Dhawan, et al. Viruses. 2021 Jan;13(1):70. PMC7825454, F7
Pathway figure: Proposed signaling pathways regulated by HSV-2 infection and TRIM26 activation
